Reaction: (-)-epicatechin-3-O-gallate + D-glucose = (-)-epicatechin + 1-O-galloyl-beta-D-glucose
Mass and charge balanced.
Compounds:
- (-)-epicatechin-3-O-gallate (MNXM104871; chebi:70255), C22H18O10, charge 0, SMILES O=C(O[C@@H]1CC2=C(C=C(O)C=C2O)O[C@@H]1C1=CC(O)=C(O)C=C1)C1=CC(O)=C(O)C(O)=C1
- D-glucose (MNXM1364061; chebi:4167), C6H12O6, charge 0, SMILES OC[C@H]1OC(O)[C@H](O)[C@@H](O)[C@@H]1O
- (-)-epicatechin (MNXM1371117; chebi:90), C15H14O6, charge 0, SMILES OC1=CC2=C(C[C@@H](O)[C@@H](C3=CC(O)=C(O)C=C3)O2)C(O)=C1
- 1-O-galloyl-beta-D-glucose (MNXM726679; chebi:15834), C13H16O10, charge 0, SMILES O=C(O[C@@H]1O[C@H](CO)[C@@H](O)[C@H](O)[C@H]1O)C1=CC(O)=C(O)C(O)=C1

The same reaction in each source database:
- MetaCyc: 1-O-galloyl-beta-D-glucose + (-)-epicatechin => (-)-epicatechin-3-O-gallate + D-glucopyranose
- ModelSEED: beta-Glucogallin + (-)-Epicatechin = D-Glucose + (-)-epicatechin-3-O-gallate

Names: epicatechin:1-O-galloyl-beta-D-glucose
EC numbers: 2.3.1
Source identifiers: MetaCyc RXN-15320, ModelSEED rxn43189
MetaNetX MNXR119278
